Curated chemical-gene interactions, Comparative Toxicogenomics Database
Organism: Phalacrocorax auritus

The compound results in increased expression of mRNA:
- GPX3, GSTM3 (PMID 24788667)

Effects on cell and tissue processes:
- the compound affects response to oxidative stress, in Blood (PMID 24788667)

Compound: Mercury (MeSH D008628)
